Ortholog: serine/alanine racemase
KEGG ortholog K18348
Symbol: vanT
EC: 5.1.1.18, 5.1.1.1

Pathways
Vancomycin resistance (map01502)
Two-component system (map02020)

Modules
Vancomycin resistance, D-Ala-D-Ser type (M00652)

Functional classification
KEGG Orthology (KO) > Brite Hierarchies > Protein families: signaling and cellular processes > Antimicrobial resistance genes
Enzymes > 5. Isomerases > 5.1  Racemases and epimerases > 5.1.1  Acting on amino acids and derivatives > 5.1.1.1  alanine racemase
Enzymes > 5. Isomerases > 5.1  Racemases and epimerases > 5.1.1  Acting on amino acids and derivatives > 5.1.1.18  serine racemase
Antimicrobial resistance genes > Gene sets > Vancomycin resistance modules > Vancomycin resistance, D-Ala-D-Ser type

Cross-references
COG: COG0787
GO: 0030378 0008784

References
Arias CA et al. Serine and alanine racemase activities of VanT: a protein necessary for vancomycin resistance in Enterococcus gallinarum BM4174. Microbiology 146 ( Pt 7):1727-34 (2000) doi:10.1099/00221287-146-7-1727
